Pathway figure: Hederagenin Protects PC12 Cells Against Corticosterone-Induced Injury by the Activation of the PI3K/AKT Pathway
Paper: Hederagenin Protects PC12 Cells Against Corticosterone-Induced Injury by the Activation of the PI3K/AKT Pathway. Ruohong Lin, et al. Front Pharmacol. 2021;12:712876. PMC8551867, F9
Text mining of the figure suggests these Homo sapiens genes: PIK3CA, PIK3CB, PIK3CD, PIK3CG, PIK3R3, PIK3R4, PIK3R5, PIK3R6, PIK3R1, PIK3R2, AKT1, AKT2, AKT3, GSK3B

Caption: Schematic diagram of the signaling mechanisms involved in the effect of Hederagenin against corticosterone-induced damage.
